Reaction: H+ + NADPH + O2 + 3,4',5-Trihydroxystilbene <-> H2O + NADP+ + Tetrahydroxystilbene (SABIO-RK)

Homo sapiens: taurochenodeoxycholate 6alpha-hydroxylase (EC 1.14.14.57), CYP3A4 (P08684). Source: Influence of lipophilicity on the interactions of hydroxy stilbenes with cytochrome P450 3A4 (PMID 15369802).
  - 3,4',5-Trihydroxystilbene + H+ + O2 + NADPH => NADP+ + H2O + Tetrahydroxystilbene; rate law Michaelis-Menten; pH 7.4, 37 °C; Km(3,4',5-Trihydroxystilbene) 5.8e-05 ± 5e-06 M, concentration(3,4',5-Trihydroxystilbene) 5e-06 to 0.00015 M, Vmax 3.183e-13 ± 1.167e-14 mol/s, concentration(unknown compound) 4.67e-08 M, kcat/Km(3,4',5-Trihydroxystilbene) 780 M^-1 s^-1, kcat 0.045 s^-1